Type: complex
Organism: Homo sapiens

Targets:
[this complex] up-regulates Protein_ubiquitination (phenotype) (indirect). PMID 34199813

Regulator: Ub:HECT_E3
Identifier: SIGNOR-C518
Members: HECT E3 ligase, Ubiquitin